MNXR195723: reaction in the MetaNetX namespace

Reaction: selenite = selenium atom
Not balanced or not checked.

The same reaction in each source database:
- KEGG R03602: Selenium <=> Selenite
